Candidate Homo sapiens genes, from OCR of the figure and alias matching: LRAT, PTEN, RPE65, ADH7, RDH10, RDH5, RPE, RDH8, RDH12
Candidate Mus musculus genes, from OCR of the figure and alias matching: rol, Lrat, Pten, Rpe65, Adh7, Adh1, Rdh10, Rdh5, Rpe, Rdh8, Rdh12

Caption: RPE expresses RDHs, including ADH1,7 and RDH5,10, to convert ROL to RAL, and vice versa. In PTEN-deficient RPE, AKT is activated to inactivate FOXO, resulting in the decrease of RDH expression. Consequently, at-ROL, which is taken up from photoreceptors through retinol visual cycle and/or supplied in diet, is accumulated in the RPE to cause the toxicity. Therefore, dietary replacement of at-ROL to β-carotene, which can be converted to at-RAL, can protect RPE from the ROL toxicity-induced degeneration.
Paper: Retinoid Metabolism in the Degeneration of Pten-Deficient Mouse Retinal Pigment Epithelium. You-Joung Kim, et al. Mol Cells. 2021 Aug 31;44(8):613-622. PMC8424139, F5
Pathway figure: Diagram depicts the regulation of retinoid metabolism by PI3K-AKT pathway in RPE
